EC 4.3.1.17: L-serine ammonia-lyase (BRENDA) (part 3 of 4)
Reaction: 2-aminoprop-2-enoate = 2-iminopropanoate

Function:
- physiological function (Escherichia coli K-12 provided with glucose and a mixture of amino acids depletes L-serine more quickly than any other amino acid even in the presence of ammonium sulfate. A mutant lacking 4Fe4S L-serine deaminases SdaA, SdaB, and TdcG is unable to do this. The high level of L-serine that accumulates when the mutant is exposed to amino acid mixtures starves the cells for C1 units and interferes with cell wall synthesis. Growth in minimal medium containing glucose, ammonium sulfate, and Casamino Acids results in deformed cells and frequently lysing, which can be reversed by adding S-adenosylmethionine); Escherichia coli [Zhang 2010]
- physiological function (cytotoxic early protein 77 of mycobacteriophage L5 interacts with MSMEG_3532); Mycolicibacterium smegmatis [Rybniker 2011]

Localisation:
- cytosol; Rattus norvegicus [Hopgood 1974]
- soluble; Ligilactobacillus murinus [Farias 1985]

Source tissue:
- brain; Mus musculus, Homo sapiens [Neidle 2002, Nagayoshi 2005]
- brain (cancerous SDH); Homo sapiens [Ogawa 2006]
- carcinoma cell line (cancer cell line-specific isozyme cSDH); Homo sapiens [Yamada 2008]
- hepatocyte (hepatic SDH); Homo sapiens [Ogawa 2006]
- kidney; Gallus gallus, Rattus norvegicus [Grillo 1973, Zhong 2007]
- kidney (cancerous SDH); Homo sapiens [Ogawa 2006]
- liver; Rattus norvegicus, Gallus gallus, Homo sapiens [Yeung 1980, Grillo 1973, Simon 1974, Simon 1973, Hoshino 1972, Pestana 1971, Hopgood 1974, Yamada 2003, Sun 2005, Lopez-Flores 2006, Zhong 2007]
- liver (confined to periportal region); Rattus norvegicus [Kashii 2005]
- liver (enzyme activity increases with age of animals and also in response to the amount of surplus amino acids from dietary protein. Induction is mainly controlled at the level of transcription and seems not to be related to gluconeogenesis); Rattus norvegicus [BRENDA reference 664364]
- liver (fetal); Homo sapiens [Porter 1974]
- liver (hSDH, mainly); Homo sapiens [Yamada 2008]
- liver (predominantly localized in perivenous region); Homo sapiens [Kashii 2005]
- liver (suffering chronic injury caused by ingestion of thioacetamide. After 97 days of intake, enzyme activity is about 60% lower than in controls. No significant differences in Km-value are found, while enzyme protein level is reduced. Enzyme is localized to periportal zone of the hepatic acinus); Rattus norvegicus [Lopez-Flores 2005]
- lung (cancerous SDH); Homo sapiens [Ogawa 2006]

Variants:
- construction of a mutant strain devoid of functional genes sdaA, sdaB, tdcG encoding the three isozymes of the organism, the loss of the ability to deaminate L-serine severely impairs growth and cell division in Escherichia coli K-12 leading e.g. to filamentation, phenotype, overview; Escherichia coli K-12 [Zhang 2008]
- A65G (site-directed mutagenesis of the human liver isozyme cSDH, large structural alterations, serine binding is not affected, overview); Homo sapiens [Yamada 2008]
- A65S (structure of A65S hSDH mutant is determined at 1.3 A resolution. Mutant shows decreased activity (50%) with substrate L-serine compared to wild-type. Mutant shows measurable activity with substrate D-serine); Homo sapiens [Wang 2012]
- A65S/V225S (double mutant shows only 10% of activity with substrate L-serine compared to wild-type (100%). Double mutant shows very little but measurable activity with substrate D-serine); Homo sapiens [Wang 2012]
- C183A (135% of wild-type activity. Enzyme retains the positive cooperativity seen in the native enzyme); Legionella pneumophila [Xu 2011]
- C221A (70% of wild-type activity. Enzyme retains the positive cooperativity seen in the native enzyme); Legionella pneumophila [Xu 2011]
- C226A (100% of wild-type activity. Enzyme retains the positive cooperativity seen in the native enzyme); Legionella pneumophila [Xu 2011]
- C303A (site-directed mutagenesis of the human liver isozyme cSDH, structural alterations, overview); Homo sapiens [Yamada 2008]
- C304A (10% of wild-type activity. Mutant displays altered kinetics with a higher Km and a Hill coefficient indicating negative homotropic cooperativity); Legionella pneumophila [Xu 2011]
- C309A (site-directed mutagenesis of the cancer cell isozyme cSDH, structural alterations, overview); Homo sapiens [Yamada 2008]
- C343A (inactive, mutants lacks the charge transfer absorbance at 400 nm that is indicative of the 4Fe-4S center); Legionella pneumophila [Xu 2011]
- C385A (inactive, mutants lacks the charge transfer absorbance at 400 nm that is indicative of the 4Fe-4S center); Legionella pneumophila [Xu 2011]
- C396A (inactive, mutants lacks the charge transfer absorbance at 400 nm that is indicative of the 4Fe-4S center); Legionella pneumophila [Xu 2011]
- C458A (44% of wild-type activity. Enzyme retains the positive cooperativity seen in the native enzyme); Legionella pneumophila [Xu 2011]
- C458A (kcat/Km for L-serine is 2.2fold lower than the wild-type value); Legionella pneumophila [Xu 2016]
- cSDH-hSDH (chimeric protein); Homo sapiens [Ogawa 2006]
- DELTA(C458) (mutant enzyme has no detectable activity); Legionella pneumophila [Xu 2016]
- DELTA(P456,E457,C458) (mutant enzyme has no detectable activity); Legionella pneumophila [Xu 2016]
- DELTAP128 (hSDH); Homo sapiens [Ogawa 2006]
- E445A (mutant enzyme has no detectable activity); Legionella pneumophila [Xu 2016]
- E457A (kcat/Km for L-serine is 1.5fold lower than the wild-type value); Legionella pneumophila [Xu 2016]
- G72A (site-directed mutagenesis of the cancer cell isozyme cSDH, large structural alterations, serine binding is not affected, changing alanine to glycine at residue 72 in cSDH is responsible for the reduced catalytic activity of cSDH, overview); Homo sapiens [Yamada 2008]
- G72A/S228A (site-directed mutagenesis of the cancer cell isozyme cSDH, catalytic activities for both the substrates are substantially recovered, overview); Homo sapiens [Yamada 2008]
- H124A/N126A (kcat/Km for L-serine is 48.5fold lower than the wild-type value); Legionella pneumophila [Xu 2016]
- H152S (ratio of elimination reaction to racemization is 1.4 compared to 3.7 in wild-type); Mus musculus [Foltyn 2005]
- H19A (kcat/Km for L-serine is 127fold lower than the wild-type value); Legionella pneumophila [Xu 2016]
- H61A (mutant enzyme has no detectable activity); Legionella pneumophila [Xu 2016]
- H61N (mutant enzyme has no detectable activity); Legionella pneumophila [Xu 2016]
- H61S (mutant enzyme has no detectable activity); Legionella pneumophila [Xu 2016]
- InsP128 (cSDH, cSDH lacks a Pro residue corresponding to Pro128 in hSDH); Homo sapiens [Ogawa 2006]
- K444A (mutant enzyme has no detectable activity); Legionella pneumophila [Xu 2016]
- L287V (cSDH); Homo sapiens [Ogawa 2006]
- N154F (ratio of elimination reaction to racemization is 0.33 compared to 3.7 in wild-type); Mus musculus [Foltyn 2005]
- P153S (ratio of elimination reaction to racemization is 0.24 compared to 3.7 in wild-type); Mus musculus [Foltyn 2005]
- Q155D (ratio of elimination reaction to racemization is 0.25 compared to 3.7 in wild-type); Mus musculus [Foltyn 2005]
- S16A (mutant enzyme has no detectable activity); Legionella pneumophila [Xu 2016]
- S17A (kcat/Km for L-serine is 4.8fold lower than the wild-type value); Legionella pneumophila [Xu 2016]
- S18A (mutant enzyme has no detectable activity); Legionella pneumophila [Xu 2016]
- S53A (kcat/Km for L-serine is 2.9fold lower than the wild-type value); Legionella pneumophila [Xu 2016]
- T20A (kcat/Km for L-serine is 4.2fold lower than the wild-type value); Legionella pneumophila [Xu 2016]
- T290A (kcat/Km for L-serine is 127fold lower than the wild-type value); Legionella pneumophila [Xu 2016]
- T446A (kcat/Km for L-serine is 91.7fold lower than the wild-type value); Legionella pneumophila [Xu 2016]
- T57A (kcat/Km for L-serine is 31.7fold lower than the wild-type value); Legionella pneumophila [Xu 2016]

Subunits:
- * 41000, SDS-PAGE; Rhizomucor miehei [Qin 2015]
- structure analysis and comparison to the rat and the human liver isozymes, the cancer cell isozyme and the liver isozyme show different active site surface amino acid residues, overview; Homo sapiens [Yamada 2008]
- x * 36121, MALDI-MS, x * 36123, calculated; Mus musculus [Strisovsky 2005]
- x * 45000, calculated; Entamoeba histolytica [Husain 2010]
- dimer; Homo sapiens [Yamada 2008]
- dimer (1 * 14500 + 1 * 40000, SDS-PAGE); Paracoccus seriniphilus [Laroche 2003]
- dimer (1 * 25000 + 1 * 30000, the enzyme is composed of two different subunits in a 1:1 stoichiometry, forming heterodimers to heterooctamers); Peptoniphilus asaccharolyticus [Grabowski 1993]
- dimer (1 * 26000 + 1 * 10000, enzyme either exists as a heterooctamer or a heterodimer, SDS-PAGE); Anaerotignum propionicum [Hofmeister 1993]
- dimer (2 * 33000, SDS-PAGE, 2 * 34702, calculated); Homo sapiens [Kashii 2005]
- dimer (2 * 34000); Rattus norvegicus [Grillo 1973]
- dimer (2 * 34000, SDS-PAGE); Rattus norvegicus [Ogawa 1999, Ogawa 2002]
- dimer (2 * 34000, SDS-PAGE, recombinant SDH); Rattus norvegicus [Ogawa 1999]
- dimer (2 * 35000, SDS-PAGE); Rattus norvegicus [Simon 1973]
- dimer (2 * 37000, SDS-PAGE); Mus musculus [Strisovsky 2003]
- dimer (2 * 51000, His-tagged protein, SDS-PAGE and calculated); Escherichia coli [Cicchillo 2004]
- dimer (2 * 51758, electrospray mass spectrometry); Campylobacter jejuni [Velayudhan 2004]
- dimer (2 * 52910, calculated for His-tagged protein, 2 * 48460, calculated for native protein, 2 * 46000, SDS-PAGE of His-tagged protein); Escherichia coli [Burman 2004]
- dimer (gel filtration, 2 * 49476, only dimer displays catalytic activity. In the absence of substrate, lpLSD is predominately a dimer); Legionella pneumophila [Grant 2012]
- hexamer (3 * 25000 + 3 * 30000, the enzyme is composed of two different subunits in a 1:1 stoichiometry, forming heterodimers to heterooctamers); Peptoniphilus asaccharolyticus [Grabowski 1993]
- homodimer; Mycolicibacterium smegmatis [Rybniker 2011]
- monomer (1 *30500, SDS-PAGE, immunoblot); Ovis aries [Ogawa 2002]
- monomer (gel filtration, 1 * 49476, monomeric form does not possess enzymatic activity); Legionella pneumophila [Grant 2012]
- octamer (4 * 25000 + 4 * 30000, the enzyme is composed of two different subunits in a 1:1 stoichiometry, forming heterodimers to heterooctamers); Peptoniphilus asaccharolyticus [Grabowski 1993]
- octamer (4 * 26000 + 4 * 30000, enzyme either exists as a heterooctamer or a heterodimer, SDS-PAGE); Anaerotignum propionicum [Hofmeister 1993]
- octamer (4 * 27000 + 4 * 30000, SDS-PAGE); Acetoanaerobium sticklandii [Zinecker 1998]
- tetramer; Limosilactobacillus fermentum [Grabowski 1993]
- tetramer (2 * 25000 + 2 * 30000, the enzyme is composed of two different subunits in a 1:1 stoichiometry, forming heterodimers to heterooctamers); Peptoniphilus asaccharolyticus [Grabowski 1993]
- tetramer (4 * 40000, SDS-PAGE); Limosilactobacillus fermentum [Farias 1991]

Molecular weight:
- 10000 Da (1 * 26000 + 1 * 10000, enzyme either exists as a heterooctamer or a heterodimer, SDS-PAGE); Anaerotignum propionicum [Hofmeister 1993]
- 101700 Da (dynamic light scattering); Escherichia coli [Burman 2004]
- 107000 Da (gel filtration); Escherichia coli [Cicchillo 2004]
- 123000 Da (gel filtration); Campylobacter jejuni [Velayudhan 2004]
- 130000 Da (gel filtration); Corynebacterium glyciniphilum [Kubota 1989]
- 14500 Da (1 * 14500 + 1 * 40000, SDS-PAGE); Paracoccus seriniphilus [Laroche 2003]
- 150000 Da (gel filtration); Limosilactobacillus fermentum [Farias 1991]
- 180000 Da (gradient PAGE); Peptoniphilus asaccharolyticus [Grabowski 1991]
- 200000 Da (gel filtration); Peptoniphilus asaccharolyticus [Grabowski 1991]
- 230000 Da (gel filtration in absence of Fe2+, octameric enzyme form); Anaerotignum propionicum [Hofmeister 1993]
- 25000 Da (1 * 25000 + 1 * 30000, the enzyme is composed of two different subunits in a 1:1 stoichiometry, forming heterodimers to heterooctamers); Peptoniphilus asaccharolyticus [Grabowski 1993]
- 25000 Da (2 * 25000 + 2 * 30000, the enzyme is composed of two different subunits in a 1:1 stoichiometry, forming heterodimers to heterooctamers); Peptoniphilus asaccharolyticus [Grabowski 1993]
- 25000 Da (3 * 25000 + 3 * 30000, the enzyme is composed of two different subunits in a 1:1 stoichiometry, forming heterodimers to heterooctamers); Peptoniphilus asaccharolyticus [Grabowski 1993]
- 25000 Da (4 * 25000 + 4 * 30000, the enzyme is composed of two different subunits in a 1:1 stoichiometry, forming heterodimers to heterooctamers); Peptoniphilus asaccharolyticus [Grabowski 1993]
- 250000 Da (gel filtration); Acetoanaerobium sticklandii [Zinecker 1998]
- 26000 Da (1 * 26000 + 1 * 10000, enzyme either exists as a heterooctamer or a heterodimer, SDS-PAGE); Anaerotignum propionicum [Hofmeister 1993]
- 26000 Da (4 * 26000 + 4 * 30000, enzyme either exists as a heterooctamer or a heterodimer, SDS-PAGE); Anaerotignum propionicum [Hofmeister 1993]
- 27000 Da (4 * 27000 + 4 * 30000, SDS-PAGE); Acetoanaerobium sticklandii [Zinecker 1998]
- 30000 Da (1 * 25000 + 1 * 30000, the enzyme is composed of two different subunits in a 1:1 stoichiometry, forming heterodimers to heterooctamers); Peptoniphilus asaccharolyticus [Grabowski 1993]
- 30000 Da (2 * 25000 + 2 * 30000, the enzyme is composed of two different subunits in a 1:1 stoichiometry, forming heterodimers to heterooctamers); Peptoniphilus asaccharolyticus [Grabowski 1993]
- 30000 Da (3 * 25000 + 3 * 30000, the enzyme is composed of two different subunits in a 1:1 stoichiometry, forming heterodimers to heterooctamers); Peptoniphilus asaccharolyticus [Grabowski 1993]
- 30000 Da (4 * 25000 + 4 * 30000, the enzyme is composed of two different subunits in a 1:1 stoichiometry, forming heterodimers to heterooctamers); Peptoniphilus asaccharolyticus [Grabowski 1993]
- 30000 Da (4 * 26000 + 4 * 30000, enzyme either exists as a heterooctamer or a heterodimer, SDS-PAGE); Anaerotignum propionicum [Hofmeister 1993]
- 30000 Da (4 * 27000 + 4 * 30000, SDS-PAGE); Acetoanaerobium sticklandii [Zinecker 1998]
- 30500 Da (gel filtration); Ovis aries [Ogawa 2002]
- 33000 Da (2 * 33000, SDS-PAGE, 2 * 34702, calculated); Homo sapiens [Kashii 2005]
- 34000 Da (2 * 34000); Rattus norvegicus [Grillo 1973]
- 34000 Da (2 * 34000, SDS-PAGE); Rattus norvegicus [Ogawa 1999, Ogawa 2002]
- 34000 Da (2 * 34000, SDS-PAGE, recombinant SDH); Rattus norvegicus [Ogawa 1999]
- 34100 Da (determined by SDS-PAGE and immunoblot); Rattus norvegicus [Lopez-Flores 2006]
- 34630 Da (hSDH, calculated molecular weight); Homo sapiens [Ogawa 2006]
- 34670 Da (cSDH, calculated molecular weight); Homo sapiens [Ogawa 2006]
- 34702 Da (2 * 33000, SDS-PAGE, 2 * 34702, calculated); Homo sapiens [Kashii 2005]
- 35000 Da (2 * 35000, SDS-PAGE); Rattus norvegicus [Simon 1973]
- 35000-40000 Da (gel filtration); Rattus norvegicus [Ogawa 2002]
- 35680 Da (His-tagged fusion protein, calculated from cDNA); Mycolicibacterium smegmatis [Rybniker 2011]
- 36121 Da (x * 36121, MALDI-MS, x * 36123, calculated); Mus musculus [Strisovsky 2005]
- 36123 Da (x * 36121, MALDI-MS, x * 36123, calculated); Mus musculus [Strisovsky 2005]
- 37000 Da (2 * 37000, SDS-PAGE); Mus musculus [Strisovsky 2003]
- 40000 Da (1 * 14500 + 1 * 40000, SDS-PAGE); Paracoccus seriniphilus [Laroche 2003]
- 40000 Da (4 * 40000, SDS-PAGE); Limosilactobacillus fermentum [Farias 1991]
- 45000 Da (x * 45000, calculated); Entamoeba histolytica [Husain 2010]
- 46000 Da (2 * 52910, calculated for His-tagged protein, 2 * 48460, calculated for native protein, 2 * 46000, SDS-PAGE of His-tagged protein); Escherichia coli [Burman 2004]
- 48460 Da (2 * 52910, calculated for His-tagged protein, 2 * 48460, calculated for native protein, 2 * 46000, SDS-PAGE of His-tagged protein); Escherichia coli [Burman 2004]
- 49476 Da (gel filtration, 1 * 49476, monomeric form does not possess enzymatic activity); Legionella pneumophila [Grant 2012]
- 49476 Da (gel filtration, 2 * 49476, only dimer displays catalytic activity. In the absence of substrate, lpLSD is predominately a dimer); Legionella pneumophila [Grant 2012]
- 49480 Da (gel filtration, monomer); Legionella pneumophila [Grant 2012]
- 51000 Da (2 * 51000, His-tagged protein, SDS-PAGE and calculated); Escherichia coli [Cicchillo 2004]
- 51758 Da (2 * 51758, electrospray mass spectrometry); Campylobacter jejuni [Velayudhan 2004]
- 52910 Da (2 * 52910, calculated for His-tagged protein, 2 * 48460, calculated for native protein, 2 * 46000, SDS-PAGE of His-tagged protein); Escherichia coli [Burman 2004]
- 53000 Da (gel filtration); Paracoccus seriniphilus [Laroche 2003]
- 55000 Da (isoforms A and B, gel filtration); Mus musculus [Neidle 2002]
- 57000 Da (gel filtration in presence of 10 mM Fe2+, dimeric enzyme form); Anaerotignum propionicum [Hofmeister 1993]
- 57000 Da (gel filtration, dimer); Mycolicibacterium smegmatis [Rybniker 2011]
- 60000 Da (gel filtration); Rattus norvegicus, Homo sapiens [Simon 1973, Kashii 2005]
- 63500 Da; Rattus norvegicus [Grillo 1973]
- 64000 Da (ultracentrifugation); Rattus norvegicus [Ogawa 2002]
- 66000 Da (gel filtration); Rattus norvegicus [Ogawa 1999]
- 66000 Da (gel filtration, recombinant SDH); Rattus norvegicus [Ogawa 1999]
- 66810 Da (laser light scattering); Rattus norvegicus [Ogawa 2002]
- 68000 Da (sucrose density gradient centrifugation); Rattus norvegicus [Simon 1973]
- 72000 Da (gel filtration); Clostridium acidi-urici [Sagers 1971]
- 78000 Da (gel filtration); Mus musculus [Strisovsky 2003]
- 98950 Da (gel filtration, dimer); Legionella pneumophila [Grant 2012]

pH optimum:
- 6; Ligilactobacillus murinus [Farias 1985]
- 6-9 (braod); Legionella pneumophila [Xu 2011]
- 7 (assay at); Legionella pneumophila, Bacillus subtilis [Xu 2011, Chen 2012]
- 7.4 (activity assay); Rattus norvegicus [Lopez-Flores 2006]
- 7.5; Rhizomucor miehei [Qin 2015]
- 7.5-8; Arthrobacter globiformis [Gannon 1977a]
- 7.6; Paracoccus seriniphilus [Laroche 2003]
- 8; Limosilactobacillus fermentum [Farias 1991]
- 8 (activity assay); Aspergillus niger, Aspergillus terreus, Aspergillus terricola, Penicillium palitans [Elzainy 2006a, Elzainy 2006b]
- 8 (assay at); Homo sapiens [Wang 2012]
- 8-9.5; Mus musculus [Strisovsky 2003]
- 8.2 (assay at); Mycolicibacterium smegmatis [Rybniker 2011]
- 8.3 (activity assay); Homo sapiens [Ogawa 2006]
- 8.3 (assay at); Homo sapiens [Yamada 2008]
- 8.4; Peptoniphilus asaccharolyticus [Grabowski 1991]
- 8.5-9; Entamoeba histolytica [Husain 2010]
- 8.6; Rattus norvegicus [Grillo 1973]
- 8.8; Corynebacterium glyciniphilum [Kubota 1989]
- 9; Corynebacterium sp. [Morikawa 1974]

pH range:
- 6-10; Bacillus subtilis, Legionella pneumophila [Chen 2012]
- 6.5 (negligible activity below); Mus musculus [Strisovsky 2003]
- 6.5-9.5 (pH 6.5: about 40% of maximal activity, pH 9.5: about 90% of maximal activity); Corynebacterium sp. [Morikawa 1974]
- 7-9.5 (pH 7: about 35% of maximal activity, pH 9.5: about 35% of maximal activity); Corynebacterium glyciniphilum [Kubota 1989]

Temperature optimum:
- 25 °C (activity assay); Rattus norvegicus [Lopez-Flores 2006]
- 37 °C (activity assay); Homo sapiens, Escherichia coli [Ogawa 2006, Anfora 2007]
- 37 °C (assay at); Homo sapiens [Wang 2012]
- 40 °C; Corynebacterium glyciniphilum, Rhizomucor miehei [Kubota 1989, Qin 2015]
- 45 °C; Limosilactobacillus fermentum [Farias 1991]
- 50 °C (activity assay); Aspergillus niger, Aspergillus terreus, Aspergillus terricola, Penicillium palitans [Elzainy 2006a, Elzainy 2006b]
- 51 °C; Paracoccus seriniphilus [Laroche 2003]

Temperature range:
- 18-50 °C (18°C: about 50% of maximal activity, 50°C: about 25% of maximal activity); Corynebacterium glyciniphilum [Kubota 1989]

pI:
- 6.68 (calculated); Entamoeba histolytica [Husain 2010]

pH stability:
- 5 (37°C, 30 min, about 50% loss of activity); Corynebacterium sp. [Morikawa 1974]
- 5.5 (37°C, 30 min, about 40% loss of activity); Corynebacterium sp. [Morikawa 1974]
- 6-7 (37°C, 30 min, about 25% loss of activity); Corynebacterium sp. [Morikawa 1974]
- 7-9; Rhizomucor miehei [Qin 2015]
- 8 (37°C, 30 min, about 45% loss of activity); Corynebacterium sp. [Morikawa 1974]
- 8.5 (37°C, 30 min, 50% loss of activity); Corynebacterium sp. [Morikawa 1974]

Thermal stability:
- 30 min, 45% loss of activity; Escherichia coli [Newman 1980]
- 30 °C (pH 6.2, 30 min, stable up to); Corynebacterium sp. [Morikawa 1974]
- 37 °C (complete loss of activity within 30 min. Fe2+, L-Ser D-Ser or ethanolamine decrease the loss of activity at 37°C); Escherichia coli [Newman 1980]
- 40 °C (pH 6.2, 30 min, about 50% loss of activity); Corynebacterium sp. [Morikawa 1974]
- 40 °C (stable below); Rhizomucor miehei [Qin 2015]
- 45 °C (10 min, 70% loss of activity); Ligilactobacillus murinus [Farias 1985]
- 45 °C (10 min, stable up to); Homo sapiens [Porter 1974]
- 50 °C (10 min, about 10% loss of activity); Homo sapiens [Porter 1974]
- 50 °C (about 90% loss of activity); Corynebacterium sp. [Morikawa 1974]
- 55 °C (10 min, about 50% loss of activity); Homo sapiens [Porter 1974]
- 55 °C (10 min, complete loss of activity); Ligilactobacillus murinus [Farias 1985]
- 55 °C (complete loss of activity after 4 min. NH4Cl, KCl or (NH4)2SO4 stabilize); Rattus norvegicus [Hoshino 1972]
- 60 °C (10 min, about 75% loss of activity); Homo sapiens [Porter 1974]

References:
[Porter 1974] Porter, P.N.; Grishaver, M.S.; Jones, O.W. Characterization of human cystathionine beta-synthase. Evidence for the identity of human L-serine dehydratase and cystathionine beta-synthase (1974), Biochim. Biophys. Acta, 364, 128-139.
[Farias 1985] Farias, M.E.; Strasser de Saad, A.M.; Pesce de Ruiz Holgado, A.A.; Oliver, G. Evidence for the presence of L-serine dehydratase in Lactobacillus murinus (1985), J. Gen. Appl. Microbiol., 31, 563-567.
[Newman 1980] Newman, E.B.; Kapoor, V. In vitro studies on L-serine deaminase activity of Escherichia coli K12 (1980), Can. J. Biochem., 58, 1292-1297.
[Yeung 1980] Yeung, Y.G.; Yeung, D. Comparative studies on threonine and serine dehydratases in rat liver (1980), Int. J. Biochem., 11, 161-164.
[Gannon 1977a] Gannon, F.; Bridgeland, E.S.; Jones, K.M. L-Serine dehydratase from Arthrobacter globiformis (1977), Biochem. J., 161, 345-355.
[Grillo 1973] Grillo, M.A. Serine dehydratase in animal tissues (1973), Acta Vitaminol. Enzymol., 27, 51-61.
[Morikawa 1974] Morikawa, Y.; Nakamura, N.; Kimura, K. Purification and some properties of L-serine dehydratase of Corynebacterium sp. (1974), Agric. Biol. Chem., 38, 531-537.
[Simon 1974] Simon, D.; Kroeger, H. Interactions of L-serine dehydratase from rat liver with its coenzyme and substrates (1974), Biochim. Biophys. Acta, 334, 208-217.
[Simon 1973] Simon, D.; Hoshino, J.; Kroeger, H. L-Serine dehydratase from rat liver. Purification and some properties (1973), Biochim. Biophys. Acta, 321, 361-368.
[Hoshino 1972] Hoshino, J.; Simon, D.; Kroeger, H. Influence of monovalent cations on the activity of L-serine (L-threonine) dehydratase from rat liver (1972), Eur. J. Biochem., 27, 388-394.
[Sagers 1971] Sagers, R.D.; Carter, J.E. L-Serine dehydratase (Clostridium acidiurici) (1971), Methods Enzymol., 17B, 351-356.
[Pestana 1971] Pestana, A.; Sandoval, I.V.; Sols, A. Inhibition by homocysteine of serine dehydratase and other pyridoxal 5'-phosphate enzymes of the rat through cofactor blockage (1971), Arch. Biochem. Biophys., 146, 373-379.
[Kubota 1989] Kubota, K.; Yokozeki, K.; Ozaki, H. Effect of L-serine dehydratase activity onL-serine production by Corynebacterium glycinophilum and an examination of the properties of the enzyme (1989), J. Ferment. Bioeng., 67, 391-394.
[Farias 1991] Farias, M.E.; Strasser de Saad, A.M.; Pesce de Ruiz Holgado, A.A.; Oliver, G. Purification and properties of L-serine dehydratase from Lactobacillus fermentum ATCC 14931 (1991), Curr. Microbiol., 22, 205-211.
[Grabowski 1993] Grabowski, R.; Hofmeister, A.E.M.; Buckel, W. Bacterial L-serine dehydratases: a new family of enzymes containing iron-sulfur clusters (1993), Trends Biochem. Sci., 18, 297-300.
[Zinecker 1998] Zinecker, H.; Andreesen, J.R.; Pich, A. Partial purification of an iron-dependent L-serine dehydratase from Clostridium sticklandii (1998), J. Basic Microbiol., 38, 147-155.
[Hofmeister 1993] Hofmeister, A.E.M.; Grabowski, R.; Linder, D.; Buckel, W. L-Serine and L-threonine dehydratase from Clostridium propionicum. Two enzymes with different prosthetic groups (1993), Eur. J. Biochem., 215, 341-349.
[Grabowski 1991] Grabowski, R.; Buckel, W. Purification and properties of an iron-sulfur containing and pyridoxal-phosphate-independent L-serine dehydratase from Peptostreptococcus asaccharolyticus (1991), Eur. J. Biochem., 199, 89-94.
[Hopgood 1974] Hopgood, M.F.; Ballard, F.J. The relative stability of liver cytosol enzymes incubated in vitro (1974), Biochem. J., 144, 371-376.
[Ogawa 1999] Ogawa, H.; Takasugawa, F.; Wakaki, K.; Kishi, H.; Eskandarian, M.R.; Kobayashi, M.; Date, T.; Huh, N.H.; Pitot, H.C. Rat liver serine dehydratase. Bacterial expression and two folding domains as revealed by limited proteolysis (1999), J. Biol. Chem., 274, 12855-12860.
[Yamada 2003] Yamada, T.; Komoto, J.; Takata, Y.; Ogawa, H.; Pitot, H.C.; Takusagawa, F. Crystal structure of serine dehydratase from rat liver (2003), Biochemistry, 42, 12854-12865.
[Laroche 2003] Laroche, M.; Pukall, R.; Ulber, R. Recovery and characterization of a L-serine dehydratase from the marine bacterium Paracoccus seriniphilus for the construction of bioanalytical systems (2003), Chem. -Ing. -Tech., 75, 146-149.
[Velayudhan 2004] Velayudhan, J.; Jones, M.A.; Barrow, P.A.; Kelly, D.J. L-serine catabolism via an oxygen-labile L-serine dehydratase is essential for colonization of the avian gut by Campylobacter jejuni (2004), Infect. Immun., 72, 260-268.
[Ogawa 2002] Ogawa, H.; Gomi, T.; Takusagawa, F.; Masuda, T.; Goto, T.; Kan, T.; Huh, N.H. Evidence for a dimeric structure of rat liver serine dehydratase (2002), Int. J. Biochem. Cell Biol., 34, 533-543.
[Strisovsky 2005] Strisovsky, K.; Jiraskova, J.; Mikulova, A.; Rulisek, L.; Konvalinka, J. Dual substrate and reaction specificity in mouse serine racemase: identification of high-affinity dicarboxylate substrate and inhibitors and analysis of the beta-eliminase activity (2005), Biochemistry, 44, 13091-13100.
[Strisovsky 2003] Strisovsky, K.; Jiraskova, J.; Barinka, C.; Majer, P.; Rojas, C.; Slusher, B.S.; Konvalinka, J. Mouse brain serine racemase catalyzes specific elimination of L-serine to pyruvate (2003), FEBS Lett., 535, 44-48.
[Foltyn 2005] Foltyn, V.N.; Bendikov, I.; De Miranda, J.; Panizzutti, R.; Dumin, E.; Shleper, M.; Li, P.; Toney, M.D.; Kartvelishvily, E.; Wolosker, H. Serine racemase modulates intracellular D-serine levels through an alpha,beta-elimination activity (2005), J. Biol. Chem., 280, 1754-1763.
[Neidle 2002] Neidle, A.; Dunlop, D.S. Allosteric regulation of mouse brain serine racemase (2002), Neurochem. Res., 27, 1719-1724.
[Nagayoshi 2005] Nagayoshi, C.; Ishibashi, M.; Kita, Y.; Matsuoka, M.; Nishimoto, I.; Tokunaga, M. Expression, refolding and characterization of human brain serine racemase in Escherichia coli with N-terminal His-tag (2005), Protein Pept. Lett., 12, 487-490.
[BRENDA reference 664364] BRENDA reference 664364 
[Burman 2004] Burman, J.D.; Harris, R.L.; Hauton, K.A.; Lawson, D.M.; Sawers, R.G. The iron-sulfur cluster in the L-serine dehydratase TdcG from Escherichia coli is required for enzyme activity (2004), FEBS Lett., 576, 442-444.
[Kashii 2005] Kashii, T.; Gomi, T.; Oya, T.; Ishii, Y.; Oda, H.; Maruyama, M.; Kobayashi, M.; Masuda, T.; Yamazaki, M.; Nagata, T.; Tsukada, K.; Nakajima, A.; Tatsu, K.; Mori, H.; Takusagawa, F.; Ogawa, H.; Pitot, H.C. Some biochemical and histochemical properties of human liver serine dehydratase (2005), Int. J. Biochem. Cell Biol., 37, 574-589.
[Cicchillo 2004] Cicchillo, R.M.; Baker, M.A.; Schnitzer, E.J.; Newman, E.B.; Krebs, C.; Booker, S.J. Escherichia coli L-serine deaminase requires a [4Fe-4S] cluster in catalysis (2004), J. Biol. Chem., 279, 32418-32425.
[Lopez-Flores 2005] Lopez-Flores, I.; Barroso, J.B.; Valderrama, R.; Esteban, F.J.; Martinez-Lara, E.; Luque, F.; Peinado, M.A.; Ogawa, H.; Lupianez, J.A.; Peragon, J. Serine dehydratase expression decreases in rat livers injured by chronic thioacetamide ingestion (2005), Mol. Cell. Biochem., 268, 33-43.
[Sun 2005] Sun, L.; Bartlam, M.; Liu, Y.; Pang, H.; Rao, Z. Crystal structure of the pyridoxal-5'-phosphate-dependent serine dehydratase from human liver (2005), Protein Sci., 14, 791-798.
[Lopez-Flores 2006] Lopez-Flores, I.; Peragon, J.; Valderrama, R.; Esteban, F.J.; Luque, F.; Peinado, M.A.; Aranda, F.; Lupianez, J.A.; Barroso, J.B. Downregulation in the expression of the serine dehydratase in the rat liver during chronic metabolic acidosis (2006), Am. J. Physiol., 291, R1295-R1302.
[Ogawa 2006] Ogawa, H.; Gomi, T.; Nishizawa, M.; Hayakawa, Y.; Endo, S.; Hayashi, K.; Ochiai, H.; Takusagawa, F.; Pitot, H.C.; Mori, H.; Sakurai, H.; Koizumi, K.; Saiki, I.; Oda, H.; Fujishita, T.; Miwa, T.; Maruyama, M.; Kobayashi, M. Enzymatic and biochemical properties of a novel human serine dehydratase isoform (2006), Biochim. Biophys. Acta, 1764, 961-971.
[Zhong 2007] Zhong, B.; Sakai, S.; Saeki, T.; Kanamoto, R. Excess leucine intake induces serine dehydratase in rat liver (2007), Biosci. Biotechnol. Biochem., 71, 2614-2617.
[Anfora 2007] Anfora, A.T.; Haugen, B.J.; Roesch, P.; Redford, P.; Welch, R.A. Roles of serine accumulation and catabolism in the colonization of the murine urinary tract by Escherichia coli CFT073 (2007), Infect. Immun., 75, 5298-5304.
[Elzainy 2006a] Elzainy, T.A.; Hassan, M.M.; Ali, T.H. Occurrence of L-serine (L-threonine) deaminating enzyme in filamentous fungi (2006), J. Biol. Sci., 6, 564-571.
[Elzainy 2006b] Elzainy, T.A.; Hassan, M.M.; Ali, T.H. Occurrence of L-serine (L-threonine) deaminating enzyme in filamentous fungi (2006), J. Biol. Sci. (Faisalabad), 6, 564-571.
[Yamada 2008] Yamada, T.; Komoto, J.; Kasuya, T.; Takata, Y.; Ogawa, H.; Mori, H.; Takusagawa, F. A catalytic mechanism that explains a low catalytic activity of serine dehydratase like-1 from human cancer cells: crystal structure and site-directed mutagenesis studies (2008), Biochim. Biophys. Acta, 1780, 809-818.
[Zhang 2008] Zhang, X.; Newman, E. Deficiency in L-serine deaminase results in abnormal growth and cell division of Escherichia coli K-12 (2008), Mol. Microbiol., 69, 870-881.
[Husain 2010] Husain, A.; Jeelani, G.; Sato, D.; Ali, V.; Nozaki, T. Characterization of two isotypes of L-threonine dehydratase from Entamoeba histolytica (2010), Mol. Biochem. Parasitol., 170, 100-104.
[Xu 2011] Xu, X.L.; Chen, S.; Grant, G.A. Kinetic, mutagenic, and structural homology analysis of L-serine dehydratase from Legionella pneumophila (2011), Arch. Biochem. Biophys., 515, 28-36.
[Zhang 2010] Zhang, X.; El-Hajj, Z.W.; Newman, E. Deficiency in L-serine deaminase interferes with one-carbon metabolism and cell wall synthesis in Escherichia coli K-12 (2010), J. Bacteriol., 192, 5515-5525.
[Wang 2012] Wang, C.Y.; Ku, S.C.; Lee, C.C.; Wang, A.H. Modulating the function of human serine racemase and human serine dehydratase by protein engineering (2012), Protein Eng. Des. Sel., 25, 741-749.
[Chen 2012] Chen, S.; Xu, X.L.; Grant, G.A. Allosteric activation and contrasting properties of L-serine dehydratase types 1 and 2 (2012), Biochemistry, 51, 5320-5328.
[Grant 2012] Grant, G.A. Kinetic evidence of a noncatalytic substrate binding site that regulates activity in Legionella pneumophila L-serine dehydratase (2012), Biochemistry, 51, 6961-6967.
[Rybniker 2011] Rybniker, J.; Krumbach, K.; van Gumpel, E.; Plum, G.; Eggeling, L.; Hartmann, P. The cytotoxic early protein 77 of mycobacteriophage L5 interacts with MSMEG_3532, an L-serine dehydratase of Mycobacterium smegmatis (2011), J. Basic Microbiol., 51, 515-522.
[Qin 2015] Qin, Z.; Yan, Q.; Ma, Q.; Jiang, Z. Crystal structure and characterization of a novel L-serine ammonia-lyase from Rhizomucor miehei (2015), Biochem. Biophys. Res. Commun., 466, 431-437 .
[Xu 2016] Xu, X.L.; Grant, G.A. Mutagenic and chemical analyses provide new insight into enzyme activation and mechanism of the type 2 iron-sulfur L-serine dehydratase from Legionella pneumophila (2016), Arch. Biochem. Biophys., 596, 108-117 .